MNXR190094: 4 hydroxybenzoyl CoA formation

Reaction: NADH + acetyl-CoA + 4-hydroxybenzoyl-CoA + H(+) = (E)-4-coumaroyl-CoA + CoA + NAD(+) + H2O
Mass and charge balanced.
Compounds:
- NADH (MNXM10; chebi:57945), C21H27N7O14P2, charge -2, SMILES NC(=O)C1=CN([C@@H]2O[C@H](COP(=O)([O-])OP(=O)([O-])OC[C@H]3O[C@@H](N4C=NC5=C4N=CN=C5N)[C@H](O)[C@@H]3O)[C@@H](O)[C@H]2O)C=CC1
- acetyl-CoA (MNXM1104266; chebi:57288), C23H34N7O17P3S, charge -4, SMILES CC(=O)SCCNC(=O)CCNC(=O)[C@H](O)C(C)(C)COP(=O)([O-])OP(=O)([O-])OC[C@H]1O[C@@H](N2C=NC3=C2N=CN=C3N)[C@H](O)[C@@H]1OP(=O)([O-])[O-]
- 4-hydroxybenzoyl-CoA (MNXM1104715; chebi:57356), C28H36N7O18P3S, charge -4, SMILES CC(C)(COP(=O)([O-])OP(=O)([O-])OC[C@H]1O[C@@H](N2C=NC3=C2N=CN=C3N)[C@H](O)[C@@H]1OP(=O)([O-])[O-])[C@@H](O)C(=O)NCCC(=O)NCCSC(=O)C1=CC=C(O)C=C1
- H(+) (MNXM1; mnx:PROTON), H, charge 1, SMILES [H+]
- (E)-4-coumaroyl-CoA (MNXM1363816; chebi:85008), C30H38N7O18P3S, charge -4, SMILES CC(C)(COP(=O)([O-])OP(=O)([O-])OC[C@H]1O[C@@H](N2C=NC3=C2N=CN=C3N)[C@H](O)[C@@H]1OP(=O)([O-])[O-])[C@@H](O)C(=O)NCCC(=O)NCCSC(=O)/C=C/C1=CC=C(O)C=C1
- CoA (MNXM727276; chebi:57287), C21H32N7O16P3S, charge -4, SMILES CC(C)(COP(=O)([O-])OP(=O)([O-])OC[C@H]1O[C@@H](N2C=NC3=C2N=CN=C3N)[C@H](O)[C@@H]1OP(=O)([O-])[O-])[C@@H](O)C(=O)NCCC(=O)NCCS
- NAD(+) (MNXM8; chebi:57540), C21H26N7O14P2, charge -1, SMILES NC(=O)C1=CC=C[N+]([C@@H]2O[C@H](COP(=O)([O-])OP(=O)([O-])OC[C@H]3O[C@@H](N4C=NC5=C4N=CN=C5N)[C@H](O)[C@@H]3O)[C@@H](O)[C@H]2O)=C1
- H2O (WATER; mnx:WATER), H2O, charge 0, SMILES [H]O[H]

The same reaction in each source database:
- BiGG 4HBZCOAFm (4 hydroxybenzoyl CoA formation): 4 hydroxybenoyl CoA C28H36N7O18P3S + Acetyl-CoA + H+ + Nicotinamide adenine dinucleotide - reduced = Coenzyme A + P coumaroyl CoA C30H38N7O18P3S1 + H2O H2O + Nicotinamide adenine dinucleotide
- BiGG HMR_6785 (HMR 6785): Acetyl-CoA + H+ + Nicotinamide adenine dinucleotide - reduced + 4 hydroxybenoyl CoA C28H36N7O18P3S = Coenzyme A + H2O H2O + Nicotinamide adenine dinucleotide + P coumaroyl CoA C30H38N7O18P3S1
- KEGG R08767: p-Coumaroyl-CoA + CoA + NAD+ + H2O <=> 4-Hydroxybenzoyl-CoA + Acetyl-CoA + NADH + H+
- MetaCyc RXN3O-1120: (E)-4-coumaroyl-CoA + coenzyme A + H2O + NAD+ = H+ + 4-hydroxybenzoyl-CoA + acetyl-CoA + NADH
- ModelSEED rxn15780 (R08767): H2O + NAD + CoA + 4-Coumaroyl-CoA = NADH + Acetyl-CoA + H+ + 4-Hydroxybenzoyl-CoA
